Organism: Alteromonadales
Source: RegPrecise 3
Regulator type: Transcription factor
Regulation mode: activator (repressor)
Genomes: Idiomarina loihiensis L2TR (8 genes); Idiomarina baltica OS145 (8 genes)
Most common sites: GTGGAAAACTAGCGTTACAG, TTGTAACAAAAGCTTTACAA, CTGTACATTAAACTTTACGT, GTGTACAATTAAGTTTACGA, TTGTAAATAAAAGGTTACAA, CTGTACGATATACTTTACAG

Regulated gene orthologs, most conserved first:
- mdeA (Methionine gamma-lyase (EC 4.4.1.11)): 2 of 2 genomes (IL0726, OS145_07157)
- phhA (Phenylalanine-4-hydroxylase (EC 1.14.16.1)): 2 of 2 genomes (IL0725, OS145_07152)
- phhB (Pterin-4-alpha-carbinolamine dehydratase (EC 4.2.1.96)): 2 of 2 genomes (IL0724, OS145_07147)
- tyrR2 (Tyrosine and phenylalanine degradation transcriptional activator, TyrR family): 2 of 2 genomes (IL0723, OS145_07142)
- hpd (4-hydroxyphenylpyruvate dioxygenase (EC 1.13.11.27)): 2 of 2 genomes (IL0722, OS145_07137)
- hmgA (Homogentisate 1,2-dioxygenase (EC 1.13.11.5)): 2 of 2 genomes (IL0721, OS145_07132)
- hmgC (Fumarylacetoacetase (EC 3.7.1.2)): 2 of 2 genomes (IL0720, OS145_07127)
- hmgB (Maleylacetoacetate isomerase (EC 5.2.1.2)): 2 of 2 genomes (IL0719, OS145_07122)

Regulog: TyrR2 - Alteromonadales
Biological process: Tyrosine degradation; Aromatic amino acid metabolism
Effector: Tyrosine; Phenylalanine
Regulator family: TyrR
